One subsystem of iECW_1372, a genome-scale metabolic model of Escherichia coli W: 3 reactions and 4 genes.

1. Penicillin transport via outer membrane porin
   Penicillin G [extracellular space] <-> Penicillin G [periplasm]
   Genes: ariR [ECW_m1249] or ydgJ [ECW_m1790] or mak [ECW_m0464]

2. Penicillin Amidase, EC 3.5.1.11
   H2O + Penicillin G <-> 6 Aminopenicillanic acid + Phenylacetic acid  (periplasm)
   Genes: yehB [ECW_m2311]

3. 6 aminopenicillanic acid transport via outer membrane porin
   6 Aminopenicillanic acid [extracellular space] <-> 6 Aminopenicillanic acid [periplasm]
   Genes: ariR [ECW_m1249] or ydgJ [ECW_m1790] or mak [ECW_m0464]

Genes: ariR, ydgJ, mak, yehB

Subsystem: penicillin breakdown